Organism: Homo sapiens

Subunits
AT-rich interactive domain-containing protein 4B (ARID4B, UniProt Q4LE39). Acts as a transcriptional repressor. May function in the assembly and/or enzymatic activity of the Sin3A corepressor complex or in mediating interactions between the complex and other regulatory complexes.
Histone deacetylase 1 (HDAC1, UniProt Q13547), EC 3.5.1.98. Responsible for the deacetylation of lysine residues on the N-terminal part of the core histones (H2A, H2B, H3 and H4). Histone deacetylation gives a tag for epigenetic repression and plays an important role in transcriptional regulation, cell cycle progression and developmental events. Histone deacetylases act via the formation of large multiprotein complexes. Deacetylates SP proteins, SP1 and SP3, and regulates their function. Component of the BRG1-RB1-HDAC1 complex, which negatively regulates the CREST-mediated transcription in resting neurons. Upon calcium stimulation, HDAC1 is released from the complex and CREBBP is recruited, which facilitates transcriptional activation. Deacetylates TSHZ3 and regulates its transcriptional repressor activity. Deacetylates 'Lys-310' in RELA and thereby inhibits the transcriptional activity of NF-kappa-B. Deacetylates NR1D2 and abrogates the effect of KAT5-mediated relieving of NR1D2 transcription repression activity. Component of a RCOR/GFI/KDM1A/HDAC complex that suppresses, via histone deacetylase (HDAC) recruitment, a number of genes implicated in multilineage blood cell development. Involved in CIART-mediated transcriptional repression of the circadian transcriptional activator: CLOCK-ARNTL/BMAL1 heterodimer. Required for the transcriptional repression of circadian target genes, such as PER1, mediated by the large PER complex or CRY1 through histone deacetylation.
Histone deacetylase 2 (HDAC2, UniProt Q92769), EC 3.5.1.98. Forms transcriptional repressor complexes by associating with MAD, SIN3, YY1 and N-COR. Interacts in the late S-phase of DNA-replication with DNMT1 in the other transcriptional repressor complex composed of DNMT1, DMAP1, PCNA, CAF1. Deacetylates TSHZ3 and regulates its transcriptional repressor activity
Histone-binding protein RBBP4 (RBBP4, UniProt Q09028). Core histone-binding subunit that may target chromatin assembly factors, chromatin remodeling factors and histone deacetylases to their histone substrates in a manner that is regulated by nucleosomal DNA. Component of several complexes which regulate chromatin metabolism. These include the chromatin assembly factor 1 (CAF-1) complex, which is required for chromatin assembly following DNA replication and DNA repair; the core histone deacetylase (HDAC) complex, which promotes histone deacetylation and consequent transcriptional repression; the nucleosome remodeling and histone deacetylase complex (the NuRD complex), which promotes transcriptional repression by histone deacetylation and nucleosome remodeling; the PRC2/EED-EZH2 complex, which promotes repression of homeotic genes during development; and the NURF (nucleosome remodeling factor) complex.
Histone-binding protein RBBP7 (RBBP7, UniProt Q16576). Core histone-binding subunit that may target chromatin remodeling factors, histone acetyltransferases and histone deacetylases to their histone substrates in a manner that is regulated by nucleosomal DNA. Component of several complexes which regulate chromatin metabolism. These include the type B histone acetyltransferase (HAT) complex, which is required for chromatin assembly following DNA replication; the core histone deacetylase (HDAC) complex, which promotes histone deacetylation and consequent transcriptional repression; the nucleosome remodeling and histone deacetylase complex (the NuRD complex), which promotes transcriptional repression by histone deacetylation and nucleosome remodeling; and the PRC2/EED-EZH2 complex, which promotes repression of homeotic genes during development; and the NURF (nucleosome remodeling factor) complex.
Histone deacetylase complex subunit SAP30 (SAP30, UniProt O75446). Involved in the functional recruitment of the Sin3-histone deacetylase complex (HDAC) to a specific subset of N-CoR corepressor complexes. Capable of transcription repression by N-CoR. Active in deacetylating core histone octamers (when in a complex) but inactive in deacetylating nucleosomal histones.
Paired amphipathic helix protein Sin3a (SIN3A, UniProt Q96ST3). Acts as a transcriptional repressor. Corepressor for REST. Interacts with MXI1 to repress MYC responsive genes and antagonize MYC oncogenic activities. Also interacts with MXD1-MAX heterodimers to repress transcription by tethering SIN3A to DNA. Acts cooperatively with OGT to repress transcription in parallel with histone deacetylation. Involved in he control of the circadian rhythms. Required for the transcriptional repression of circadian target genes, such as PER1, mediated by the large PER complex through histone deacetylation.

Enzyme or complex: SIN3-HDAC-SAP30-ARID4 complex